1-(5-chloro-2,4-dimethoxyphenyl)-3-(5-methylisoxazol-3-yl)urea
organism not stated, Comparative Toxicogenomics Database, MeSH C508388

1-(5-chloro-2,4-dimethoxyphenyl)-3-(5-methylisoxazol-3-yl)urea affects the activity of protein:
- CHRNA7 (PMID 21715663)
